FOX2 (SGD:S000001717)
GO-CAM causal activity model. Organism: Saccharomyces cerevisiae S288C.

Annotated activities:
- FOX2 has (3S)-3-hydroxyacyl-CoA dehydrogenase (NAD+) activity [direct assay: PMID 1551874]
- FOX2 has enoyl-CoA hydratase activity [direct assay: PMID 1551874]
- FOX2 acts in fatty acid beta-oxidation [mutant phenotype: PMID 1551874]